MNXR173797: [protein]-3-O-(N-acetyl-D-glucosaminyl)-L-threonine N-acetylglucosaminyl hydrolase

Reaction: N-acetyl-beta-D-glucosamine + [Protein]-L-threonine = [Protein]-3-O-(N-acetyl-D-glucosaminyl)-L-threonine + H2O
Mass and charge balanced.
Compounds:
- N-acetyl-beta-D-glucosamine (MNXM2138; chebi:28009), C8H15NO6, charge 0, SMILES CC(=O)N[C@@H]1[C@@H](O)[C@H](O)[C@@H](CO)O[C@H]1O
- [Protein]-L-threonine (MNXM729164; seedM:cpd21047), C5H8N2O3*2, charge 0, SMILES [*]NC(=O)[C@@H](NC([*])=O)[C@@H](C)O
- [Protein]-3-O-(N-acetyl-D-glucosaminyl)-L-threonine (MNXM727792; keggC:C19804), C13H21N3O8*2, charge 0, SMILES [*]NC(=O)[C@@H](NC([*])=O)[C@@H](C)O[C@@H]1O[C@H](CO)[C@@H](O)[C@H](O)[C@H]1NC(C)=O
- H2O (WATER; mnx:WATER), H2O, charge 0, SMILES [H]O[H]
EC numbers: 3.2.1.169 (protein O-GlcNAcase)

The same reaction in each source database:
- ModelSEED rxn16518 ([protein]-3-O-(N-acetyl-D-glucosaminyl)-L-threonine N-acetylglucosaminyl hydrolase; R09673): H2O + [Protein]-3-O-(N-acetyl-D-glucosaminyl)-L-threonine = N-Acetyl-beta-D-glucosamine + [Protein]-L-threonine
